Benzopyrans
Rattus norvegicus, Comparative Toxicogenomics Database, MeSH D001578

Benzopyrans results in increased activity of protein:
- Cat, Gpx1, Gsr (PMID 25154877)

Interactions in context:
- Benzopyrans inhibits the reaction [Aflatoxin B1 results in decreased activity of CAT protein] (PMID 25154877)
- Benzopyrans inhibits the reaction [Aflatoxin B1 results in decreased expression of and results in decreased activity of EPHA1 protein] (PMID 25154877)
- Benzopyrans results in increased expression of and results in increased activity of EPHA1 protein (PMID 25154877)
- Benzopyrans inhibits the reaction [Aflatoxin B1 results in decreased activity of GPX1 protein] (PMID 25154877)
- Benzopyrans inhibits the reaction [Aflatoxin B1 results in decreased activity of GSR protein] (PMID 25154877)
- Benzopyrans inhibits the reaction [Aflatoxin B1 results in decreased expression of and results in decreased activity of GSTP1 protein] (PMID 25154877)
- Benzopyrans results in increased expression of and results in increased activity of GSTP1 protein (PMID 25154877)
- Benzopyrans inhibits the reaction [Aflatoxin B1 results in decreased expression of NFE2L2 protein] (PMID 25154877)
- Benzopyrans inhibits the reaction [Aflatoxin B1 results in decreased expression of and results in decreased activity of NQO1 protein] (PMID 25154877)
- Benzopyrans results in increased expression of and results in increased activity of NQO1 protein (PMID 25154877)

Effects on cell and tissue processes:
- Benzopyrans inhibits the reaction [Aflatoxin B1 results in increased cellular lipid metabolic process], in Liver (PMID 25154877)
- Benzopyrans inhibits the reaction [Aflatoxin B1 results in increased cellular response to DNA damage stimulus], in Liver (PMID 25154877)
- Benzopyrans inhibits the reaction [Aflatoxin B1 results in decreased glutathione biosynthetic process], in Liver (PMID 25154877)
- Benzopyrans inhibits the reaction [Aflatoxin B1 results in decreased superoxide dismutase activity], in Liver (PMID 25154877)
- Benzopyrans results in increased superoxide dismutase activity, in Liver (PMID 25154877)
